Relations between molecules in a Homo sapiens pathway from PathBank.
These relations were computed from reaction records, so a cited paper may support only one of the underlying steps.

Each of CYP2B6, CYP3A4, CYP3A5 catalyses a step that precedes the step catalysed by UGT1A10.
CYP2C9 catalyses a step that precedes the step catalysed by UGT1A10 [PMID 19408964, 25986145].
CYP2D6 catalyses a step that precedes the step catalysed by UGT1A10 [PMID 12920162, 15625333, 16595712, 21241245].
N-[(2R,3R,4R,5S,6R)-2-[(2R,3R,4S,5S)-5-[(1R)-1,2-Dihydroxyethyl]-2-[(2S,3R,4S,5R,6R)-2,4,5-trihydroxy-6-(hydroxymethyl)oxan-3-yl]oxy-4-[(2R,3R,4S,5R,6R)-3,4,5-trihydroxy-6-(hydroxymethyl)oxan-2-yl]oxyoxolan-3-yl]oxy-4,5-dihydroxy-6-(hydroxymethyl)oxan-3-yl]acetamide is consumed under control of ALDH1A1, UGT1A10.
Each of UDP-alpha-D-glucuronic acid, 2-Hydroxynevirapine, 8-Hydroxynevirapine, 3-Hydroxynevirapine is consumed under control of UGT1A10.
nevirapine is consumed under control of CYP2B6, CYP2C9, CYP2D6, CYP3A4, CYP3A5.
N-[(2R,3R,4R,5S,6R)-2-[(2R,3R,4S,5S)-5-[(1R)-1,2-Dihydroxyethyl]-2-[(2S,3R,4S,5R,6R)-2,4,5-trihydroxy-6-(hydroxymethyl)oxan-3-yl]oxy-4-[(2R,3R,4S,5R,6R)-3,4,5-trihydroxy-6-(hydroxymethyl)oxan-2-yl]oxyoxolan-3-yl]oxy-4,5-dihydroxy-6-(hydroxymethyl)oxan-3-yl]acetamide is used to produce 4-Carboxynevirapine, UDP, hydrogen peroxide.
UDP-alpha-D-glucuronic acid is used to produce 2-Hydroxynevirapine glucuronide, 3-Hydroxynevirapine glucuronide, 8-Hydroxynevirapine glucuronide, UDP.
2-Hydroxynevirapine is used to produce 2-Hydroxynevirapine glucuronide, UDP.
8-Hydroxynevirapine is used to produce 8-Hydroxynevirapine glucuronide, UDP.
3-Hydroxynevirapine is used to produce 3-Hydroxynevirapine glucuronide, UDP.
nevirapine is used to produce 2-Hydroxynevirapine, 3-Hydroxynevirapine, 8-Hydroxynevirapine, N-[(2R,3R,4R,5S,6R)-2-[(2R,3R,4S,5S)-5-[(1R)-1,2-Dihydroxyethyl]-2-[(2S,3R,4S,5R,6R)-2,4,5-trihydroxy-6-(hydroxymethyl)oxan-3-yl]oxy-4-[(2R,3R,4S,5R,6R)-3,4,5-trihydroxy-6-(hydroxymethyl)oxan-2-yl]oxyoxolan-3-yl]oxy-4,5-dihydroxy-6-(hydroxymethyl)oxan-3-yl]acetamide.
ALDH1A1 controls production of 4-Carboxynevirapine, hydrogen peroxide.
CYP2B6 controls production of 3-Hydroxynevirapine, 8-Hydroxynevirapine.
CYP2C9 controls production of N-[(2R,3R,4R,5S,6R)-2-[(2R,3R,4S,5S)-5-[(1R)-1,2-Dihydroxyethyl]-2-[(2S,3R,4S,5R,6R)-2,4,5-trihydroxy-6-(hydroxymethyl)oxan-3-yl]oxy-4-[(2R,3R,4S,5R,6R)-3,4,5-trihydroxy-6-(hydroxymethyl)oxan-2-yl]oxyoxolan-3-yl]oxy-4,5-dihydroxy-6-(hydroxymethyl)oxan-3-yl]acetamide.
CYP2D6 controls production of 8-Hydroxynevirapine, N-[(2R,3R,4R,5S,6R)-2-[(2R,3R,4S,5S)-5-[(1R)-1,2-Dihydroxyethyl]-2-[(2S,3R,4S,5R,6R)-2,4,5-trihydroxy-6-(hydroxymethyl)oxan-3-yl]oxy-4-[(2R,3R,4S,5R,6R)-3,4,5-trihydroxy-6-(hydroxymethyl)oxan-2-yl]oxyoxolan-3-yl]oxy-4,5-dihydroxy-6-(hydroxymethyl)oxan-3-yl]acetamide.
CYP3A4 controls production of 2-Hydroxynevirapine, 8-Hydroxynevirapine, N-[(2R,3R,4R,5S,6R)-2-[(2R,3R,4S,5S)-5-[(1R)-1,2-Dihydroxyethyl]-2-[(2S,3R,4S,5R,6R)-2,4,5-trihydroxy-6-(hydroxymethyl)oxan-3-yl]oxy-4-[(2R,3R,4S,5R,6R)-3,4,5-trihydroxy-6-(hydroxymethyl)oxan-2-yl]oxyoxolan-3-yl]oxy-4,5-dihydroxy-6-(hydroxymethyl)oxan-3-yl]acetamide.
CYP3A5 controls production of 2-Hydroxynevirapine, N-[(2R,3R,4R,5S,6R)-2-[(2R,3R,4S,5S)-5-[(1R)-1,2-Dihydroxyethyl]-2-[(2S,3R,4S,5R,6R)-2,4,5-trihydroxy-6-(hydroxymethyl)oxan-3-yl]oxy-4-[(2R,3R,4S,5R,6R)-3,4,5-trihydroxy-6-(hydroxymethyl)oxan-2-yl]oxyoxolan-3-yl]oxy-4,5-dihydroxy-6-(hydroxymethyl)oxan-3-yl]acetamide.
UGT1A10 controls production of UDP [PMID 18052085, 19545173, 27556486]; 2-Hydroxynevirapine glucuronide, 3-Hydroxynevirapine glucuronide, 8-Hydroxynevirapine glucuronide.
N-[(2R,3R,4R,5S,6R)-2-[(2R,3R,4S,5S)-5-[(1R)-1,2-Dihydroxyethyl]-2-[(2S,3R,4S,5R,6R)-2,4,5-trihydroxy-6-(hydroxymethyl)oxan-3-yl]oxy-4-[(2R,3R,4S,5R,6R)-3,4,5-trihydroxy-6-(hydroxymethyl)oxan-2-yl]oxyoxolan-3-yl]oxy-4,5-dihydroxy-6-(hydroxymethyl)oxan-3-yl]acetamide reacts with UDP-alpha-D-glucuronic acid.
UDP-alpha-D-glucuronic acid reacts with 2-Hydroxynevirapine, 3-Hydroxynevirapine, 8-Hydroxynevirapine.
ABCC10 controls transport of the chemical 2-Hydroxynevirapine glucuronide, 3-Hydroxynevirapine glucuronide, 8-Hydroxynevirapine glucuronide.

Genes (8): ABCC10, ALDH1A1, CYP2B6, CYP2C9, CYP2D6, CYP3A4, CYP3A5, UGT1A10
Small molecules (12): 2-Hydroxynevirapine; 2-Hydroxynevirapine glucuronide; 3-Hydroxynevirapine; 3-Hydroxynevirapine glucuronide; 4-Carboxynevirapine; 8-Hydroxynevirapine; 8-Hydroxynevirapine glucuronide; N-[(2R,3R,4R,5S,6R)-2-[(2R,3R,4S,5S)-5-[(1R)-1,2-Dihydroxyethyl]-2-[(2S,3R,4S,5R,6R)-2,4,5-trihydroxy-6-(hydroxymethyl)oxan-3-yl]oxy-4-[(2R,3R,4S,5R,6R)-3,4,5-trihydroxy-6-(hydroxymethyl)oxan-2-yl]oxyoxolan-3-yl]oxy-4,5-dihydroxy-6-(hydroxymethyl)oxan-3-yl]acetamide; UDP; UDP-alpha-D-glucuronic acid; hydrogen peroxide; nevirapine

Pathway: Nevirapine Metabolism Pathway